Triacylglycerol synthesis in Homo sapiens
Subsystem of Recon3D, a genome-scale metabolic model of Homo sapiens, version 3.01. It holds 14 reactions and 29 genes.

- Dihydroxyacetone Phosphate + R Total Coenzyme A → CoA + Acyl-Dihydroxyacetone Phosphate in the cytosol. Dihydroxyacetone Phosphate Acyltransferase (EC 2.3.1.42), encoded by GNPAT. PMID 9459311.
- Dihydroxyacetone Phosphate + R Total Coenzyme A → CoA + Acyl-Dihydroxyacetone Phosphate in the peroxisome. Dihydroxyacetone Phosphate Acyltransferase (EC 2.3.1.42), encoded by GNPAT. PMID 9459311.
- H+ + Acyl-Dihydroxyacetone Phosphate + NADP+ → NADPH + Lysophosphatidic Acid in the peroxisome. Acyl-DHAP Reductase (EC 1.1.1.101), no gene assigned. PMID 23026158, 15376627. present in lung. The second pathway for PA synthesis utilizes the peroxisomal enzyme, DHAP acyltransferase, that generates acyl-DHAP from DHAP. This intermediate is then converted to lyso-PA in a NADPH-dependent reaction catalyzed by acyl-DHAP reductase. It was demonstrated that 60% of PA may be synthesized via this pathway [34].
- R Total Coenzyme A + Glycerol 3-Phosphate → 2 H+ + CoA + Lysophosphatidic Acid in the cytosol. Glycerol-3-Phosphate Acyltransferase (EC 2.3.1.15), encoded by GPAM or MBOAT2.
- 2 H+ + R Total 2 Coenzyme A + Lysophosphatidic Acid → CoA + Phosphatidate in the cytosol. 1-Acylglycerol-3-Phosphate O-Acyltransferase 1 (EC 2.3.1.51), encoded by AGPAT2 or GPAT4 or AGPAT4 or AGPAT3 or AGPAT3 or AGPAT5 or AGPAT1 or MBOAT2. FULLR corresponds to acyl/R groups in texts. NJ
- H2O + Phosphatidate → Orthophosphate + Diglyceride in the cytosol. Phosphatidic Acid Phosphatase (EC 3.1.3.4), encoded by PLPP2 or PLPP1 or PLPP3 or PLPP1. carbonyl and extra H balanced in R group NJ
- R Total 3 Coenzyme A + Diglyceride → CoA + Triglyceride in the cytosol. Diacylglycerol Acyltransferase (EC 1.14.19.1), encoded by DGAT1 or DGAT2. PMID 11481335. FULLR corresponds to acyl/R groups in texts. NJ
- H2O + Triglyceride → H+ + R Total 3 Position + Diglyceride in the cytosol. Lipase (EC 3.1.1.3), encoded by LPL or LIPC or CEL or PNPLA3. PMID 1969408. carbonyl and extra H accounted for in R group NJ
- H2O + Diglyceride → H+ + R Total + Monoacylglycerol 2 in the cytosol. Lipase (EC 3.1.1.3), encoded by LPL or CEL. PMID 1969408. FULLR corresponds to acyl/R groups in texts. NJ
- H2O + Monoacylglycerol 2 → H+ + R Total 2 Position + Glycerol in the cytosol. Lipase (EC 3.1.1.23), encoded by MGLL or MGLL. PMID 9495531.
- R Total Coenzyme A + Monoacylglycerol 2 → CoA + Diglyceride in the cytosol. Monoacylglycerol Acyltransferase (EC 3.2.1.113), encoded by MOGAT1 or MOGAT2. FULLR corresponds to acyl/R groups in texts. NJ
- R Total Coenzyme A + Glycerol 3-Phosphate → 2 H+ + CoA + Lysophosphatidic Acid in the mitochondrion. Glycerol-3-Phosphate Acyltransferase (EC 2.3.1.15), encoded by GPAM or GPAT3 or GPAT4 or GPAT2.
- H2O + Phosphatidylglycerol → H+ + 1 Acyl Phosphoglycerol + R Total 2 Position in the extracellular space. Phospholipase (EC 2.3.1.21), encoded by PLA2G3. PMID 10713052. FULLR corresponds to acyl/R groups in texts. NJ
- H2O + Triglyceride → H+ + Diglyceride + R Total 3 Position in the extracellular space. Lipase (EC 3.1.1.3), encoded by LIPC or LIPG or PNLIPRP1 or LIPF or PNLIPRP2 or PNLIP or LPL. PMID 10318835, 1379598, 1783385, 2753032, 3304425. FULLR corresponds to acyl/R groups in texts. NJ